chlorodibromomethane
Homo sapiens, Comparative Toxicogenomics Database, MeSH C032707

Interactions in context:
- [Trihalomethanes results in increased abundance of chlorodibromomethane] which results in increased activity of GPT protein (PMID 25847167)

Effects on cell and tissue processes:
- [Trihalomethanes results in increased abundance of chlorodibromomethane] which results in increased L-alanine:2-oxoglutarate aminotransferase activity, in Serum (PMID 25847167)
- [Trihalomethanes results in increased abundance of chlorodibromomethane] which results in decreased spermatogenesis, in Semen (PMID 31783240)
